Pathway figure: Schematic overview illustrates the lipophagy-dependent degradation of lipid droplets in hepatocytes
Paper: Targeting Lipophagy in Liver Diseases: Impact on Oxidative Stress and Steatohepatitis. Jin Seok Hwang, et al. Antioxidants (Basel). 2025 Aug;14(8). PMC12382931, F1

Caption: A schematic overview illustrates the lipophagy-dependent degradation of lipid droplets in hepatocytes. (a) Macrolipophagy: Lipid droplets are encased by a double-membraned structure known as a phagophore, which is positive for LC3-II. This encapsulation process involves two main pathways, as follows: ubiquitin-dependent and ubiquitin-independent macrolipophagy. In the ubiquitin-dependent pathway, specific lipid droplet coat proteins, such as Perilipin 1 (PLIN1) and Perilipin 2 (PLIN2), are tagged with poly-ubiquitin chains. These tags allow for recognition by p62, which then facilitates macroautophagy. Conversely, in the ubiquitin-independent pathway, lipid droplet-associated proteins like adipose triglyceride lipase (ATGL) bind directly to LC3-II through their LC3-interacting region (LIR) motifs, initiating autophagic degradation without the need for ubiquitination. Once these pathways capture lipid droplets, the phagophore expands and closes to form a complete autophagosome. This vesicle fuses with a lysosome to create an autolysosome, where lysosomal enzymes break down the engulfed lipid droplets, releasing their contents. The liberated fatty acids are then transported to the mitochondria for β-oxidation, generating ATP for cellular energy. (b) Chaperone-mediated autophagy (CMA): Lipid droplets, coated with proteins such as PLIN2 and PLIN3, are recognized by a chaperone complex that includes HSC70. This complex guides the PLINs to the lysosome for degradation by CMA. LDs without PLIN coats can be degraded by macro- or microlipophagy, or release fatty acids by the action of adipose triglyceride lipase (ATGL), used for mitochondrial β-oxidation and ATP generation. (c) Microlipophagy: Lipid droplets are directly engulfed by the lysosome and undergo degradation through phagocytosis. LD: Lipid droplet; Ub: Ubiquitin; LIR: LC3-interacting region. The illustration was mainly supported by these references [28,30,33,38,46,50]
